Reaction: aldehydo-D-glucuronate (MNXM147428) + H(+) (MNXM1) + baicalein (MNXM2501) = baicalin (MNXM733020) + H2O (WATER)
Mass and charge balanced.

The same reaction in each source database:
- ModelSEED: H2O + Baicalin = H+ + Baicalein + GLUCURONATE

Names: baicalin-beta-D-glucuronidase; 5,6,7-trihydroxyflavone-7-O-beta-D-glucupyranosiduronate glucuronosylhydrolase; RXN-11760.c; baicalinase
EC numbers: 3.2.1.167 (baicalin-beta-D-glucuronidase)
Source identifiers: ModelSEED rxn22121
MetaNetX MNXR176155
